# ARMCX6
Organism: Homo sapiens
Identifier: Q7L4S7
Protein name: Protein ARMCX6

Regulation collected from pathway and interaction resources:
1. ESR1 (Estrogen receptor) regulates transcription of ARMCX6 [HTRIdb; PMID 18414489]

Intercellular roles and location: intracellular, transmembrane, transmembrane predicted